Type: chemical
Organism: Homo sapiens

Targets:
[this chemical] up-regulates the activity of ACHE by chemical activation. PMID 21215642

Regulator: pralidoxime
Identifier: CHEBI:8354